Relations of Homo sapiens KLHL30-AS1 in Comparative Toxicogenomics Database, through Pathway Commons

KLHL30-AS1 is affected by aristolochic acid A [PMID 33212167].